cytidylyl molybdenum cofactor (sulfo-dioxo) (cpd48381) in ModelSEED biochemistry

formula C19H22MoN8O15P2S3, charge -3, mass 857.503; SMILES Nc1ccn([C@@H]2O[C@H](COP(=O)([O-])OP(=O)([O-])OC[C@H]3O[C@H]4Nc5nc(N)[nH]c(=O)c5N[C@H]4C4=C3[S][Mo](=[O])([O-])(=[S])[S]4)[C@@H](O)[C@H]2O)c(=O)n1; InChIKey DSYGYHLPDVAYPB-MQPNXHJTSA-I

MetaCyc CPD-23673

Formed in:
- ATP + S + ETR-Quinols + cytidylyl molybdenum cofactor (trioxo) <=> ADP + Phosphate + H+ + ETR-Quinones + cytidylyl molybdenum cofactor (sulfo-dioxo) (rxn59558)
Consumed in:
- L-Cysteine-Desulfurases + cytidylyl molybdenum cofactor (sulfo-dioxo) + CoxE-[CoxF-Cu+] <=> cytidylyl copper-molybdenum cofactor + a CoxE protein + a CoxF protein (rxn58138)